Organism: Caldicellulosiruptor saccharolyticus (strain ATCC 43494 / DSM 8903 / Tp8T 6331)

Member: Pyridoxal 5'-phosphate synthase subunit PdxT, gene pdxT (Csac_1037), UniProt A4XIB6, EC 4.3.3.6, 3.5.1.2
  aldehydo-D-ribose 5-phosphate + D-glyceraldehyde 3-phosphate + L-glutamine = pyridoxal 5'-phosphate + L-glutamate + phosphate + 3 H2O + H(+) [RHEA:31507]
  L-glutamine + H2O = L-glutamate + NH4(+) [RHEA:15889]
  Evidence for the pathway: by sequence model

Pathway: pyridoxal 5'-phosphate biosynthesis (cofactor biosynthesis) in Caldicellulosiruptor saccharolyticus (strain ATCC 43494 / DSM 8903 / Tp8T 6331).
